Organism: Arabidopsis thaliana

Ligands in cell-cell communication lists:
1. CHAL: listed by PlantPhoneDB; from literature
2. CLL1: listed by PlantPhoneDB; from literature
3. CLL2: listed by PlantPhoneDB; from literature
4. EPF1 (Protein EPIDERMAL PATTERNING FACTOR 1): listed by PlantPhoneDB; from STRING; from BIOGRID; from literature
5. EPF2 (Protein EPIDERMAL PATTERNING FACTOR 2): listed by PlantPhoneDB; from STRING; from BIOGRID; from literature
6. STOMAGEN: listed by PlantPhoneDB; from literature

Receptor: ERECTA
Protein name: LRR receptor-like serine/threonine-protein kinase ERECTA